Reaction: an N-carbamoyl-D-amino acid + H2O = CO2 + NH4(+) + a D-alpha-amino acid
Not balanced or not checked.
Compounds:
- an N-carbamoyl-D-amino acid (MNXM12385; chebi:85602), C3H4N2O3*, charge -1, SMILES [*][C@@H](NC(N)=O)C(=O)[O-]
- H2O (WATER; mnx:WATER), H2O, charge 0, SMILES [H]O[H]
- CO2 (MNXM13; chebi:16526), CO2, charge 0, SMILES O=C=O
- NH4(+) (MNXM729302; chebi:28938), H4N, charge 1, SMILES [H][N+]([H])([H])[H]
- a D-alpha-amino acid (MNXM774; chebi:59871), C2H4NO2*, charge 0, SMILES [*][C@@H]([NH3+])C(=O)[O-]

The same reaction in each source database:
- KEGG: N-Carbamoyl-D-amino acid + H2O <=> D-Amino acid + Ammonia + CO2
- MetaCyc: an N-carbamoyl D-amino acid + H2O + 2 H+ = a D-amino acid + ammonium + CO2
- Rhea: an N-carbamoyl-D-amino acid + H2O + 2 H(+) = a D-alpha-amino acid + NH4(+) + CO2
- ModelSEED: H2O + 2 H+ + N-Carbamoyl-D-amino acid = CO2 + NH3 + D-Amino acid

Names: N -carbamoyl-D-amino acid amidohydrolase; N -Carbamoyl-D-amino acid amidohydrolase; R02190; N-carbamoyl-D-amino-acid hydrolase
EC numbers: 3.5.1.77 (N-carbamoyl-D-amino-acid hydrolase)
Source identifiers: KEGG R02190, MetaCyc 3.5.1.77-RXN, Rhea 11000, ModelSEED rxn06123
MetaNetX MNXR107363
